ATOX1: innate immunity interactions
Curated in InnateDB. Organism: Homo sapiens.

- ATOX1 interacts with C21orf2 (physical association). two hybrid, PMID 25416956
- ATOX1 interacts with FAM118A (physical association). two hybrid, PMID 25416956
- ATOX1 interacts with GGPS1 (physical association). two hybrid, PMID 25416956